# synaptotagmin-like protein
KEGG ortholog K17598
Symbol: SYTL

## Functional classification
KEGG Orthology (KO) > Brite Hierarchies > Protein families: metabolism > Protein phosphatases and associated proteins
KEGG Orthology (KO) > Brite Hierarchies > Protein families: genetic information processing > Membrane trafficking
Protein phosphatases and associated proteins > Protein serine/threonine phosphatases > Phosphoprotein phosphatases (PPPs) > Protein phosphatase-1 > PP1-interacting proteins (PIPs)
Membrane trafficking > Exocytosis > Calcium ion-dependent exocytosis > Synaptotagmins
Membrane trafficking > Exocytosis > Small GTPases and associated proteins > Rab associated proteins

## Genes in model organisms
Homo sapiens (human): SYTL2, SYTL1, SYTL3, SYTL4, SYTL5
Mus musculus (house mouse): Sytl5, Sytl1, Sytl4, Sytl2, Sytl3
Drosophila melanogaster (fruit fly): btsz
Rattus norvegicus (rat): Sytl4, Sytl1, Sytl5, Sytl2, Sytl3
Danio rerio (zebrafish): sytl3, sytl4, sytl5, sytl2a, si:ch211-266g18.6, sytl2b, sytl1

## Cross-references
GO: 0019905

## References
Holt O et al. Slp1 and Slp2-a localize to the plasma membrane of CTL and contribute to secretion from the immunological synapse. Traffic 9:446-57 (2008) doi:10.1111/j.1600-0854.2008.00714.x
